Key characteristics of models used to recreate cardiac systems in vitro and relevant signaling pathways
In Vitro Models of Cardiovascular Disease: Embryoid Bodies, Organoids and Everything in Between. Theodora M. Stougiannou, et al. Biomedicines. 2024 Dec;12(12). PMC11726960, F2

Key characteristics of models used to recreate cardiac systems in vitro and relevant signaling pathways. (a) The canonical Wnt signaling pathway involves stimulation of the LRP5/6-Frizzled receptor by Wnt ligands, allowing for the destruction complex (CK1, AXIN, GSK3β, APC) to interact with Frizzled and thus lose its ability to degrade β-catenin. β-catenin is then free to translocate to the nucleus and form complexes with TCF/LEF, inducing transcription of various genes. The pathway can be similarly activated by small molecule inhibitors of GSK3β which prevent β-catenin degradation, allowing for its nuclear translocation. In the absence of LRP5/6-Frizzled stimulation, the destruction complex (CK1, AXIN, GSK3β, APC) binds and targets β-catenin for degradation. Protocols used for cardiac organoid derivation usually entail initial activation of Wnt signaling with small molecules (CHIR, BIO) that inhibit GSK3β, followed by Wnt signaling inhibition to induce cardiac mesoderm formation. In some studies, a third wave of Wnt signaling stimulation can be applied to induce pro-epicardium formation and increase complexity of the derived construct. Additional factors such as BMP4 and Activin A can be used to facilitate cardiac mesoderm formation and special media can be used to enhance organoid maturation by recapitulating late metabolic and hormonal in vivo gestation conditions. Gastruloids are usually generated through use of appropriate gastruloid growth medium along with additional factors depending on the sought-after lineages. Cardiac tissue morphogenesis generally comprises the initial formation of cardiac crescents, followed by migration of cardiac progenitors towards the midline and formation of a single heart tube. Eventually, chamber formation, right-sided looping and tissue growth/maturation occurs, generating late fetal cardiac forms arranging into the well-known cardiac shape found in postnatal and adult organisms. (b) Various models can be produced to recreate cardiac systems in vitro: some exhibit chamber formations (shown in the top left area), others are derived with protocols aimed at inducing structural/functional maturation (shown in the bottom area) while others are developed as cardiac gastruloid models (shown in the top right area). The characteristics of each system, along with any additional factors that induce special conditions; for example, the addition of LN/ET or LN521/511 to aid in chamber formation in some models, are noted as well. While many of these organoids exhibit vascular networks, others are derived with protocols specifically aimed at inducing vascularization (constructs noted as ‘vascularized organoids’). Organoid constructs not fitting in any of those three categories are pictured outside of the three circular boundaries (created in BioRender.com) [8,9,38,53,88,89,90,91,92,93,94,95,96,97,98,99,100,101,102,103,196,250]. Wnt, Wingless related integration site; LRP5/6, Low density lipoprotein-related receptors 5/6; CK1, Casein kinase 1; GSK3, Glycogen synthase kinase 3 beta; FA, Fatty acid; APC, Adenomatous polyposis coli; CHIR, CHIR99021 (Chiron); BIO, BIO, 6-bromoindirubin-3-oxim; IWP2, Inhibitor Wnt production-2; IWP4, Inhibitor Wnt production-4; IWR1, Inhibitor of the Wnt response-1; AXIN, Axin-1; Wnt3a, Protein Wnt-5A; Wnt5a, Protein Wnt-5A; Wnt-C59, Wnt protein C59; TCF/LEF, T-cell factor/lymphoid enhancer factor; LN, Laminin N-terminal; ET, Entactin; FGF, Fibroblast growth factor; BMP, Bone morphogenetic protein; BMP4, Bone morphogenetic protein 4; FHF, First heart field; SHF, Second heart field; PSC, Pluripotent stem cells; hPSC, human Pluripotent stem cells; AFE, Anterior foregut endoderm; FGF2, Fibroblast growth factor 2; RA, Retinoic acid; VEGF, Vascular endothelial growth factor; Wnt, Wingless-related integration site; aSHF, anterior Second heart field; pSHF, posterior Second heart field; RV, Right ventricle; OFT, Outflow tract; AVC, Atrioventricular canal; LV, Left ventricle; IGF-1, Insulin-like growth factor 1; SCME, Stem cell-based models of embryos; AP, Anteroposterior; bFGF, beta Fibroblast growth factor; AA, Ascorbic acid; TGFβ, Transforming growth factor beta; TGFβi, Transforming growth factor beta inhibitor; EMLOC, Elongating multilineage organoid with cardiogenesis; CM, Cardiomyocyte; Glu, Glucose; Isl1, Insulin gene enhancer protein Islet-1; MSC, Mesenchymal stem cells. (a). Created in BioRender. Stougiannou, T. (2025) https://BioRender.com/r28q564 (accessed on 16 November 2024); (b). Created in BioRender. Stougiannou, T. (2025) https://BioRender.com/p43e753 (accessed on 16 November 2024)

Automatic matches of the figure's words to Homo sapiens gene names (unchecked): SHF, LRP5, LRP6, APC, CTNNB1, BMP4, IGF1, PSC
